A human signalling or metabolic network element (an asterisk marks a variant)

Definition
P12 -> IL2RB/G -> JAK1/3 -> STAT5 => IL2

Steps
(1) P12 (p12I) activates IL2RB/G (IL2RB, IL2RG).
(2) IL2RB/G activates JAK1/3 (JAK1, JAK3).
(3) JAK1/3 activates STAT5 (STAT5A, STAT5B).
(4) STAT5 induces expression of IL2.

Perturbants
  K23069 (P12)  p12I; HTLV-1 accessory protein p12I

Genes
  IL2RB; interleukin 2 receptor subunit beta (GeneID 3560)
  IL2RG; interleukin 2 receptor subunit gamma (GeneID 3561)
  JAK1; Janus kinase 1 (GeneID 3716)
  JAK3; Janus kinase 3 (GeneID 3718)
  STAT5A; signal transducer and activator of transcription 5A (GeneID 6776)
  STAT5B; signal transducer and activator of transcription 5B (GeneID 6777)
  IL2; interleukin 2 (GeneID 3558)

This network is HTLV-1 p12 to Jak-STAT signaling pathway.
KEGG network element N00491, Homo sapiens
Type: Pathogen

Network maps
  JAK-STAT signaling (nt06518)
  JAK-STAT signaling (cancer) (nt06219)
  Human T-cell leukemia virus 1 (HTLV-1) (nt06160)

Pathways
  Human T-cell leukemia virus 1 infection (hsa05166)
  Viral protein interaction with cytokine and cytokine receptor (hsa04061)

Diseases
  Adult T-cell leukemia (H00009)

References
  Sinet F. Complex splicing in the human T-cell leukemia virus (HTLV) family of retroviruses: a number of proteins play a key role in the establishment and maintenance of viral infection. BioSciences Master Reviews, July 2013
  Bai XT and Nicot C. Overview on HTLV-1 p12, p8, p30, p13: accomplices in persistent infection and viral pathogenesis. Front Microbiol 3:400 (2012) doi:10.3389/fmicb.2012.00400
  Nicot C et al. HTLV-1 p12(I) protein enhances STAT5 activation and decreases the interleukin-2 requirement for proliferation of primary human peripheral blood mononuclear cells. Blood 98:823-9 (2001) doi:10.1182/blood.v98.3.823
  Taylor JM and Nicot C. HTLV-1 and apoptosis: role in cellular transformation and recent advances in therapeutic approaches. Apoptosis 13:733-47 (2008) doi:10.1007/s10495-008-0208-7
